A compound

## Properties
* Formula: C12H6Br4O
* Exact mass: 481.7152
* Mol weight: 485.79

## Pathways
* Chemical carcinogenesis - reactive oxygen species (map05208)

## Classification
* Endocrine disrupting compounds > Flame retardants > PBDEs

The compound described above: 2,2',4,4'-Tetrabromodiphenyl ether
KEGG compound C18205
Also called: PBDE 47; BDE 47

## Cross-references
* CAS: 5436-43-1
* PubChem: 96024420
* ChEBI: 81584
* J-GLOBAL: J151.752J
